MNXR203436: reaction in the MetaNetX namespace

Reaction: (9Z)-octadecenoyl-CoA (MNXM1364155) + 22-methyltricosan-1-ol (MNXM150694) = CoA (MNXM727276) + 1-O-22-methyltricosyl (9Z)-octadecenoate (MNXM817446)
Mass and charge balanced.

The same reaction in each source database:
- Rhea 81815: 22-methyltricosan-1-ol + (9Z)-octadecenoyl-CoA = 1-O-22-methyltricosyl (9Z)-octadecenoate + CoA
